Tumor microenvironment underlies acquired resistance to CSF1R inhibition in gliomas
The tumor microenvironment underlies acquired resistance to CSF1R inhibition in gliomas. Daniela F. Quail, et al. Science. ;352(6288):aad3018-aad3018. PMC5450629, F8

IGF-1 is significantly upregulated in TAMs in response to long-term CSF-1R inhibition in GBM. IGF-1 secretion into the extracellular environment results in activation of IGF-1R on tumor cells, and downstream PI3K signaling to support tumor regrowth during continuous BLZ945 treatment. Upstream of IGF-1 in TAMs, NFAT and/or Stat6 transcriptional activity regulate its expression. This is thought to be initiated in response to IL4/IL4Ra pathway activation, feeding in from other cell types in the TME, including T cells (and possibly others). Multiple nodes in this signaling loop can be targeted therapeutically, including OSI906, BKM120, AS1517499, or FK506, resulting in a substantial improvement in survival in preclinical trials when combined with CSF-1R inhibition.

Possible Homo sapiens genes, matched automatically to the figure's text: IGF1, STAT6, IGF1R, TAM, IL4R, IL4
